EGLN2 (Homo sapiens): relations recorded in PhosphoSitePlus

EGLN2 has its phosphorylation controlled by CDK2 [PMID 23186163, 23749302, 24719451, 26644182, 27251275]; CDK4 [PMID 23186163, 23749302, 24719451, 26644182, 27251275]; CDK6 [PMID 23186163, 23749302, 24719451, 26644182, 27251275]; GSK3B [PMID 24719451, 27251275, 28036276]; PRKCA [PMID 18710826].